RHEA:74535: tetraether lipid synthase

Enzyme classification: EC 1.21.98.5, tetraether lipid synthase
Equation: 2 archaetidylglycerol + 2 AH2 + 4 S-adenosyl-L-methionine = glycerol dibiphytanyl glycerol tetraether glycerophospholipid + 4 5'-deoxyadenosine + 4 L-methionine + 2 A + 4 H(+)
Left side:
- 2 x archaetidylglycerol [2,3-di-O-phytanyl-sn-glycero-1-phospho-3'-sn-glycerol(1−)]: CHEBI:193565; formula C46H94O8P, charge -1; SMILES CC(C)CCC[C@@H](C)CCC[C@@H](C)CCC[C@@H](C)CCOC[C@@H](COP(=O)([O-])OC[C@H](O)CO)OCC[C@H](C)CCC[C@H](C)CCC[C@H](C)CCCC(C)C
- 2 x AH2 [hydrogen donor]: CHEBI:17499; formula H2R, charge 0; SMILES [H]*[H]
- 4 x S-adenosyl-L-methionine [S-adenosyl-L-methionine zwitterion]: CHEBI:59789; formula C15H23N6O5S, charge 1; SMILES C[S+](CC[C@H]([NH3+])C(=O)[O-])C[C@H]1O[C@@H](n2cnc3c(N)ncnc32)[C@H](O)[C@@H]1O
Right side:
- glycerol dibiphytanyl glycerol tetraether glycerophospholipid [glycerol dibiphytanyl glycerol tetraether glycerophospholipid(2−)]: CHEBI:193567; formula C92H184O16P2, charge -2; SMILES CC1CCC[C@@H](C)CCC[C@@H](C)CCC[C@@H](C)CCOC[C@@H](COP(=O)([O-])OC[C@H](O)CO)OCC[C@H](C)CCC[C@H](C)CCC[C@H](C)CCCC(C)CCC(C)CCC[C@@H](C)CCC[C@@H](C)CCC[C@@H](C)CCOC[C@@H](COP(=O)([O-])OC[C@H](O)CO)OCC[C@H](C)CCC[C@H](C)CCC[C@H](C)CCCC(C)CC1
- 4 x 5'-deoxyadenosine: CHEBI:17319; formula C10H13N5O3, charge 0; SMILES C[C@H]1O[C@@H](n2cnc3c(N)ncnc32)[C@H](O)[C@@H]1O
- 4 x L-methionine [L-methionine zwitterion]: CHEBI:57844; formula C5H11NO2S, charge 0; SMILES CSCC[C@H]([NH3+])C(=O)[O-]
- 4 x H(+) [hydron]: CHEBI:15378; formula H, charge 1; SMILES [H+]
- 2 x A [hydrogen acceptor]: CHEBI:13193; formula R, charge 0; SMILES *
Reaction SMILES (left to right): CC(C)CCC[C@@H](C)CCC[C@@H](C)CCC[C@@H](C)CCOC[C@@H](COP(=O)([O-])OC[C@H](O)CO)OCC[C@H](C)CCC[C@H](C)CCC[C@H](C)CCCC(C)C.CC(C)CCC[C@@H](C)CCC[C@@H](C)CCC[C@@H](C)CCOC[C@@H](COP(=O)([O-])OC[C@H](O)CO)OCC[C@H](C)CCC[C@H](C)CCC[C@H](C)CCCC(C)C.[H]*[H].[H]*[H].C[S+](CC[C@H]([NH3+])C(=O)[O-])C[C@H]1O[C@@H](N2C=NC3=C2N=CN=C3N)[C@H](O)[C@@H]1O.C[S+](CC[C@H]([NH3+])C(=O)[O-])C[C@H]1O[C@@H](N2C=NC3=C2N=CN=C3N)[C@H](O)[C@@H]1O.C[S+](CC[C@H]([NH3+])C(=O)[O-])C[C@H]1O[C@@H](N2C=NC3=C2N=CN=C3N)[C@H](O)[C@@H]1O.C[S+](CC[C@H]([NH3+])C(=O)[O-])C[C@H]1O[C@@H](N2C=NC3=C2N=CN=C3N)[C@H](O)[C@@H]1O>>CC1CCC[C@@H](C)CCC[C@@H](C)CCC[C@@H](C)CCOC[C@@H](COP(=O)([O-])OC[C@H](O)CO)OCC[C@H](C)CCC[C@H](C)CCC[C@H](C)CCCC(C)CCC(C)CCC[C@@H](C)CCC[C@@H](C)CCC[C@@H](C)CCOC[C@@H](COP(=O)([O-])OC[C@H](O)CO)OCC[C@H](C)CCC[C@H](C)CCC[C@H](C)CCCC(C)CC1.C[C@H]1O[C@@H](N2C=NC3=C(N)N=CN=C32)[C@H](O)[C@@H]1O.C[C@H]1O[C@@H](N2C=NC3=C(N)N=CN=C32)[C@H](O)[C@@H]1O.C[C@H]1O[C@@H](N2C=NC3=C(N)N=CN=C32)[C@H](O)[C@@H]1O.C[C@H]1O[C@@H](N2C=NC3=C(N)N=CN=C32)[C@H](O)[C@@H]1O.CSCC[C@H]([NH3+])C(=O)[O-].CSCC[C@H]([NH3+])C(=O)[O-].CSCC[C@H]([NH3+])C(=O)[O-].CSCC[C@H]([NH3+])C(=O)[O-].*.*.[H+].[H+].[H+].[H+]
Status: approved, chemically balanced.
Cross-references: MetaCyc RXN-23660; KEGG R13130
Specific form of: 2 a 2,3-di-O-phytanyl-sn-glycerophospholipid + 2 AH2 + 4 S-adenosyl-L-methionine = a glycerol dibiphytanyl glycerol tetraether phospholipid + 4 5'-deoxyadenosine + 4 L-methionine + 2 A + 4 H(+) (RHEA:74691)

Literature: PMID:35882349
